A compound

## Properties
- Formula: C45H61CoN6O12
- Exact mass: 936.3679
- Mol weight: 936.93

## Reactions
- 2 this compound + Reduced FMN <=> 2 Cob(I)yrinate a,c diamide + FMN + 2 H+ (R05218, EC 1.16.8.-)
- Hydrogenobyrinate a,c diamide + Cobalt ion + ATP + H2O <=> this compound + Orthophosphate + ADP + H+ (R05227, EC 6.6.1.2)
- Cobyrinate + 2 L-Glutamine + 2 ATP + 2 H2O <=> this compound + 2 L-Glutamate + 2 ADP + 2 Orthophosphate (R05815, EC 6.3.5.11)
- Cobyrinate c-monamide + L-Glutamine + ATP + H2O <=> this compound + L-Glutamate + ADP + Orthophosphate (R09599, EC 6.3.5.11)
- 2 ATP + 2 this compound + [Reduced NADPH---hemoprotein reductase] <=> 2 Triphosphate + 2 Adenosyl cobyrinate a,c diamide + [Oxidized NADPH---hemoprotein reductase] (R12184, EC 2.5.1.17)

## Pathways
- Porphyrin metabolism (map00860)
- Metabolic pathways (map01100)
- Biosynthesis of cofactors (map01240)

## Modules
- Cobalamin biosynthesis, cobyrinate a,c-diamide => cobalamin (M00122)
- Cobalamin biosynthesis, anaerobic, uroporphyrinogen III => sirohydrochlorin => this compound (M00924)
- Cobalamin biosynthesis, aerobic, uroporphyrinogen III => precorrin 2 => this compound (M00925)

This compound is Cob(II)yrinate a,c diamide.
KEGG compound C06504
Also called: Cob(II)yrinate diamide; Cob(II)yrinic acid a,c-diamide; Cobyrinate a,c-diamide; Cobyrinic acid a,c-diamide

## Cross-references
- PubChem: 8735
